A drug

Properties
* Formula: C24H26ClFN4O
* Exact mass: 440.1779
* Mol weight: 440.94

Efficacy
* Antipsychotic, Neuroleptic

Targets
* HTR2A
* DRD2

Pathways of the targets
* Neuroactive ligand-receptor interaction (hsa04080)
* Serotonergic synapse (hsa04726)
* Dopaminergic synapse (hsa04728)

Class
* Neuropsychiatric agent
* DG01478  Dopamine antagonist
* DG01474  Dopamine D2-receptor antagonist

Name of this drug: Sertindole (USAN/INN)
KEGG drug D00561
Also called: SerLect (TN)

Classification
* Anatomical Therapeutic Chemical (ATC) classification > N NERVOUS SYSTEM > N05 PSYCHOLEPTICS > N05A ANTIPSYCHOTICS > N05AE Indole derivatives > N05AE03 Sertindole
* Drug groups > Neuropsychiatric agent > DG01478  Dopamine antagonist > DG01474  Dopamine D2-receptor antagonist
* Target-based classification of drugs > G Protein-coupled receptors > Rhodopsin family > Dopamine > DRD2
* Target-based classification of drugs > G Protein-coupled receptors > Rhodopsin family > Serotonin > HTR2A

Comment
* Same as: C07567
* ATC code: N05AE03

Cross-references
* CAS: 106516-24-9
* PubChem: 7847627
* ChEBI: 9122
* LigandBox: D00561
* J-GLOBAL: J380.356B
